Organism: Homo sapiens
Source: PhosphoSitePlus regulatory sites

Modified sites with a known effect (12):
- S648 phosphorylation: KTRQRLRsYNRHTLV | domain NEXCaM_BD | function: molecular association, regulation; activity, inhibited | protein binding: Calmodulin (disrupted) | PMID 18757828; 33655882
- T653 phosphorylation: LRSYNRHtLVADPYE | domain NEXCaM_BD | function: activity, induced | process: cell motility, induced; cytoskeletal reorganization; cell growth, altered | note: stress fiber formation, in S703A and T653A mutants proliferation was substantially higher | PMID 25578862; 27555478
- S693 phosphorylation: VPAHKLDsPTMSRAR | domain NEXCaM_BD | function: protein stabilization; protein conformation | PMID 28554535
- S703 phosphorylation: MSRARIGsDPLAYEP | function: activity, induced | process: cell growth, induced; cell motility, induced; cytoskeletal reorganization; transcription, altered; cell growth, altered | note: stress fiber formation, in S703A and T653A mutants proliferation was substantially higher; migration, invasion, spheroid growth, anchorage-dependent and soft agar colony formation | PMID 10400637; 25578862; 27049728
- S726 phosphorylation: IDPASPQsPESVDLV | function: activity, induced | process: apoptosis, induced | note: regulates the apoptotic alkalinizing activity of NHE1 | PMID 18701649
- S729 phosphorylation: ASPQSPEsVDLVNEE | function: activity, induced | process: apoptosis, induced | note: regulates the apoptotic alkalinizing activity of NHE1 | PMID 18701649
- S766 phosphorylation: DGGIMMRsKETSSPG | function: activity, induced | PMID 23678047
- S770 phosphorylation: MMRSKETsSPGTDDV | function: activity, induced; protein stabilization; protein conformation | note: phosphomimetic mutant was strongly stabilized and resulted in a more compact region which affects NHE1 activity. | PMID 17209041; 23602949
- S771 phosphorylation: MRSKETSsPGTDDVF | function: activity, induced; protein stabilization; protein conformation | note: mutant expression decreased, defect in activation by sustained acidosis | PMID 17209041; 23602949; 23678047; 25162926
- T779 phosphorylation: PGTDDVFtPAPSDSP | function: activity, induced | PMID 23678047
- S785 phosphorylation: FTPAPSDsPSSQRIQ | function: activity, induced; protein stabilization; protein conformation | PMID 23678047; 28554535
- S796 phosphorylation: QRIQRCLsDPGPHPE | function: molecular association, regulation | protein binding: CA2 (effect not reported) | PMID 16475831

Protein: SLC9A1 (solute carrier family 9 member A1)
Protein type: Membrane protein, integral; Membrane protein, multi-pass; Motility/polarity/chemotaxis; Transporter; Transporter, SLC family
UniProt: P19634
